Caption: Time-dependent intracellular Ca2+ concentration change induced by oscillation under biphasic pulse stimulation activates the calcium ion signaling pathway by binding up four calcium ions to CaM, which upregulats the expression of osteogenesis-related gene and further mediates osteogenic differentiation.
Paper: Mediation of cellular osteogenic differentiation through daily stimulation time based on polypyrrole planar electrodes. Zongguang Liu, et al. Sci Rep. 2017;7:17926. PMC5738366, F7
Pathway figure: Mediation of cellular osteogenic differentiation through daily stimulation time based on polypyrrole planar electrodes.
